MNXR157284: FAD 1

Reaction: Hexsanoyl-CoA + NADH + acetyl-CoA + FADH2 = Octacosanoyl-CoA + FAD + CoA + NAD(+)
Not balanced or not checked.
Compounds:
- Hexsanoyl-CoA (MNXM1093164; biggM:hexscoa)
- NADH (MNXM10; chebi:57945), C21H27N7O14P2, charge -2, SMILES NC(=O)C1=CN([C@@H]2O[C@H](COP(=O)([O-])OP(=O)([O-])OC[C@H]3O[C@@H](N4C=NC5=C4N=CN=C5N)[C@H](O)[C@@H]3O)[C@@H](O)[C@H]2O)C=CC1
- acetyl-CoA (MNXM1104266; chebi:57288), C23H34N7O17P3S, charge -4, SMILES CC(=O)SCCNC(=O)CCNC(=O)[C@H](O)C(C)(C)COP(=O)([O-])OP(=O)([O-])OC[C@H]1O[C@@H](N2C=NC3=C2N=CN=C3N)[C@H](O)[C@@H]1OP(=O)([O-])[O-]
- FADH2 (MNXM1105762; chebi:58307), C27H33N9O15P2, charge -2, SMILES CC1=CC2=C(C=C1C)N(C[C@H](O)[C@H](O)[C@H](O)COP(=O)([O-])OP(=O)([O-])OC[C@H]1O[C@@H](N3C=NC4=C3N=CN=C4N)[C@H](O)[C@@H]1O)C1=C(N2)C(=O)NC(=O)N1
- Octacosanoyl-CoA (MNXM1093484; biggM:octscoa)
- FAD (MNXM1364149; chebi:57692), C27H33N9O15P2, charge 0, SMILES CC1=CC2=C(C=C1C)N(C[C@H](O)[C@H](O)[C@H](O)COP(=O)(O)OP(=O)(O)OC[C@H]1O[C@@H](N3C=NC4=C3N=CN=C4N)[C@H](O)[C@@H]1O)C1=NC(=O)NC(=O)C1=N2
- CoA (MNXM727276; chebi:57287), C21H32N7O16P3S, charge -4, SMILES CC(C)(COP(=O)([O-])OP(=O)([O-])OC[C@H]1O[C@@H](N2C=NC3=C2N=CN=C3N)[C@H](O)[C@@H]1OP(=O)([O-])[O-])[C@@H](O)C(=O)NCCC(=O)NCCS
- NAD(+) (MNXM8; chebi:57540), C21H26N7O14P2, charge -1, SMILES NC(=O)C1=CC=C[N+]([C@@H]2O[C@H](COP(=O)([O-])OP(=O)([O-])OC[C@H]3O[C@@H](N4C=NC5=C4N=CN=C5N)[C@H](O)[C@@H]3O)[C@@H](O)[C@H]2O)=C1

The same reaction in each source database:
- BiGG FAD_1 (FAD 1): Acetyl-CoA + Flavin adenine dinucleotide reduced + Nicotinamide adenine dinucleotide - reduced + Hexsanoyl-CoA = Coenzyme A + Flavin adenine dinucleotide oxidized + Nicotinamide adenine dinucleotide + Octacosanoyl-CoA
